YGR210C (SGD:S000003442)
GO-CAM causal activity model. Organism: Saccharomyces cerevisiae S288C.

Annotated activities:
- YGR210C has no recorded biological process [GO_REF:0000015]
- YGR210C has no recorded molecular function [GO_REF:0000015]
Other statements:
- YGR210C (located in cytoplasm) [PMID 14562095]